# ICHTHYOSIS EXFOLIATIVA
Organism: Homo sapiens
Source: DisGeNet, disease

Members (3):
- CSTA, KRT2, SERPINB8